SAM regulon
Chlorobium limicola DSM 245, RegPrecise 3

Biological process: Methionine biosynthesis
Effector: S-adenosylmethionine
Regulator family: RF00162
Regulog: SAM - Chlorobiales
Regulator type: RNA regulatory element
Size: 2 genes in 1 operons
Method: comparative genomics reconstruction; positions are relative to the first gene's start codon

Regulated operons:
- metY-metX. Element: GCTATCATCGAGAAA... at -226 (score 76.9). Genes: metY (Clim_1825): O-acetylhomoserine sulfhydrylase (EC 2.5.1.49); metX (Clim_1824): Homoserine O-acetyltransferase (EC 2.3.1.31).
